# 7,9,12-Decaketide intermediate 2 <=> 7,9,12-Decaketide intermediate 3 + 2 H2O
KEGG reaction R09266

Equation:
7,9,12-Decaketide intermediate 2 <=> 7,9,12-Decaketide intermediate 3 + 2 H2O

Compounds:
H2O (C00001, H2O)
7,9,12-Decaketide intermediate 2 (C18331, C20H23O10SR)
7,9,12-Decaketide intermediate 3 (C18332, C20H19O8SR)

Substrate-product pairs:
7,9,12-Decaketide intermediate 2 / 7,9,12-Decaketide intermediate 3 (RC02546)

Pathways:
Biosynthesis of type II polyketide backbone (map01056)
Metabolic pathways (map01100)
Biosynthesis of secondary metabolites (map01110)

Modules:
Type II polyketide backbone biosynthesis, acyl-CoA + malonyl-CoA => polyketide (M00778)

Enzymes:
(EC 4.2.1.-)

Orthologs:
bifunctional aromatase (cyclase/dehydratase) (snoaE, aknE1, K15884)
